Regulon: NsrR regulon
Organism: Hyphomonas neptunium ATCC 15444
Source: RegPrecise 3
Regulator type: Transcription factor
Regulation mode: repressor
Size: 3 genes in 2 operons
Method: comparative genomics reconstruction; positions are relative to the first gene's start codon
Biological process: Nitrosative stress response
Effector: Nitric oxide
Regulator family: Rrf2
Regulator locus tag: HNE_1541
Regulog: NsrR - Rhodobacterales

Regulated operons:
- nsrR. Site: TAGGTATTGTAAATACCGA at -40 (score 6.4). Genes: nsrR (HNE_1541): Nitrite-sensitive transcriptional repressor NsrR.
- PF01152-dnrN. Site: TCGGTATTTACAATACCTA at -113 (score 6.4). Genes: PF01152 (HNE_1540): Truncated hemoglobin; dnrN (HNE_1539): Nitric oxide-dependent regulator DnrN or NorA.
